Type: small molecule
Organism: Homo sapiens

Curated causal relations that act on it:
1. CYP11A1 (Cholesterol side-chain cleavage enzyme, mitochondrial) up-regulates the quantity of [this small molecule] by chemical modification.
  Evidence (PMID 33117906; Homo sapiens, zona glomerulosa): The steroidogenic acute regulatory protein (StAR) assists in the transport of cholesterol from the cytosol to the inner mitochondria membrane to be converted into [this small molecule] using the P450 side-chain cleavage (P450scc) enzyme.
2. cholesterol (small molecule) up-regulates the quantity of [this small molecule] as its precursor.
  Evidence (PMID 33117906; Homo sapiens, zona glomerulosa): The steroidogenic acute regulatory protein (StAR) assists in the transport of cholesterol from the cytosol to the inner mitochondria membrane to be converted into [this small molecule] using the P450 side-chain cleavage (P450scc) enzyme.
3. CYP17A1 (Steroid 17-alpha-hydroxylase/17,20 lyase) down-regulates the quantity of [this small molecule] by chemical modification.
  Evidence (PMID 17192295; Homo sapiens, testis, zona glomerulosa, zona fasciculata): THE MICROSOMAL ENZYME P450c17 catalyzes two reactions: the 17α-hydroxylation of progesterone and [this small molecule] and the subsequent cleavage of the C17–20 carbon bond to produce dehydroepiandrosterone (DHEA) and androstenedione. Whereas only 17α-hydroxylase activity is necessary for the production of corticosteroids, both activities of P450c17 are required to synthesize sex hormones.

Regulated entity: pregnenolone
Identifier: CHEBI:16581